Text mining of the figure suggests these Homo sapiens genes: TNF, RIPK1, TRADD, TRAF2, TAB2, TAB3, FADD, NLRP3
Text mining of the figure suggests these Mus musculus genes: Tnf, Ripk1, Tradd, Traf2, Tab2, Tab3, Fadd, Nlrp3

Caption: The pathogenic mechanisms of RIPK1-deficiency and CRIA patients. (A) RIPK1 is the key switch protein to mediate signal transduction downstream of TNFR1. TNF mediated TNFR1 trimerization results in recruitment of TRADD and RIPK1 through death-domain interactions to form complex I where post translational modifications (PTMs) by E3 ligases such as TRAFs, cIAPs and LUBAC or kinase complexes NEMO/IKK, TAK1/TAB2/3 determine the cell fate either to activate NF-κB signaling or to execute programmed cell death pathways. RIPK1 activates itself through trans-autophosphorylation and then interacts with FADD/caspase-8 to form the complex II to undergo RIPK1-dependent apoptosis (RDA), or it binds RIPK3/MLKL to form the necrosome and to initiate necroptosis. Active caspase-8 can cleave RIPK1 at Asp324 to inhibit complex II formation, and the RIPK1 inactivation will shift the balance towards necroptotic signaling. (B) In PBMCs of CRIA patients, due to the pathogenic mutations at Asp324, RIPK1 activation and all downstream signaling pathways are amplified to promote inflammation and cytokine production. (C) In case of the RIPK1 deficiency caused by biallelic LoF mutations, complex I-mediated signaling and downstream events will be blocked, leading to decreased NF-κB activation and impaired cell death. However, deficiency of RIPK1 may promote noncanonical TLR4-TRIF-RIPK1-FADD-Caspase-8 signaling to activate inflammasome formation and necroptosis. (D) Non-cleavable RIPK1 in CRIA patients fibroblasts causes reduced inflammatory signaling and necroptosis, but almost unchanged levels of apoptosis under TNFR1 signaling pathway. Besides, the decreased production of ROS in fibroblasts through yet unknown mechanisms leads to reduced ferroptosis. (E) The position of RIPK1 (NM0038.4.6) LoF mutations (blue, homozygous) and cleavage-deficient mutations (red, heterozygous) are indicated across the protein domains.
Paper: RIPK1-Associated Inborn Errors of Innate Immunity. Jiahui Zhang, et al. Front Immunol. 2021;12:676946. PMC8215710, F1
Pathway figure: RIPK1-Associated Inborn Errors of Innate Immunity
